CTCF
Type: protein
Organism: Homo sapiens
Identifier: P49711
Protein name: Transcriptional repressor CTCF

Curated causal relations that act on it:
1. HDLBP (Vigilin) up-regulates the activity of CTCF by binding.
  Evidence (PMID 24725430; Homo sapiens, Hep-G2 cell): Vigilin interacts with CCCTC-binding factor (CTCF) and is involved in CTCF-dependent regulation of the imprinted genes Igf2 and H19. vigilin is present at several known CTCF target sites, such as the promoter regions of c-myc and BRCA1, the locus control region of β-globin, and several regions within the Igf2/H19 locus. These results reveal the functional relevance of vigilin and CTCF, and show that the CTCF-vigilin complex contributes to regulation of Igf2/H19.
2. ADNP (Activity-dependent neuroprotector homeobox protein) down-regulates the activity of CTCF by relocalization; acting in ChAHP.
  Evidence (PMID 31491387; Mus musculus, embryonic stem cell): These results argue against the simultaneous binding of CTCF and ADNP to the same genomic loci. Instead, they support a model in which ADNP counteracts stable association of CTCF with DNA at over 15,000 binding sites in the mouse genome.
3. BCL3 (B-cell lymphoma 3 protein) represses the expression of CTCF by transcriptional regulation (indirect).
  Evidence (PMID 21912613; Homo sapiens, corneal epithelial cell): In the present study, we report that regulation of CTCF by extracellular stress signals is dependent upon activations of an oxidative stress-regulated protein Bcl-3. We found that activated Bcl-3 was able to bind to the κB sites identified in the CTCF promoter region. Bcl-3 was activated by UV irradiation to interact with NF-κB p50 by forming a Bcl-3/p50 heterodimer complex. The Bcl-3/p50 complex suppressed CTCF promoter activity to down-regulate CTCF transcription.
4. NFKB1 (Nuclear factor NF-kappa-B p105 subunit) represses the expression of CTCF by transcriptional regulation (indirect).
  Evidence (PMID 21912613; Homo sapiens): In the present study, we report that regulation of CTCF by extracellular stress signals is dependent upon activations of an oxidative stress-regulated protein Bcl-3. We found that activated Bcl-3 was able to bind to the κB sites identified in the CTCF promoter region. Bcl-3 was activated by UV irradiation to interact with NF-κB p50 by forming a Bcl-3/p50 heterodimer complex. The Bcl-3/p50 complex suppressed CTCF promoter activity to down-regulate CTCF transcription.